Organism: Mycoplasma mycoides subsp. mycoides SC (strain CCUG 32753 / NCTC 10114 / PG1)

Sub-pathway: AMP from IMP
Step 1 of 2: Adenylosuccinate synthetase, gene purA (MSC_0850), UniProt Q6MSC7, EC 6.3.4.4
  IMP + L-aspartate + GTP = N(6)-(1,2-dicarboxyethyl)-AMP + GDP + phosphate + 2 H(+) [RHEA:15753]
  Cofactors: Mg(2+)
  Location: Cytoplasm
  Function: Plays an important role in the de novo pathway of purine nucleotide biosynthesis. Catalyzes the first committed step in the biosynthesis of AMP from IMP.
  Evidence for the pathway: by sequence model

Pathway: AMP biosynthesis via de novo pathway (purine metabolism) in Mycoplasma mycoides subsp. mycoides SC (strain CCUG 32753 / NCTC 10114 / PG1).
